glycerol-3-phosphate to cytochrome bo oxidase electron transfer (MetaCyc pathway; reactions matched in BKMS-react)

1. 2 ubiquinol + O2 + n H+[side 1] = 2 ubiquinone + 2 H2O + n H+[side 2]
   enzyme: ubiquinol oxidase (non-electrogenic) (EC 1.10.3.11) [Arabidopsis thaliana AOX1A, AOX1B, AOX1C, AOX2, AOX3, AOX4];  (EC 1.11.1); peroxidase (EC 1.11.1.7) [Homo sapiens EPX, LPO; Mus musculus Epx, Lpo; Arabidopsis thaliana PER10, PER11, PER12, PER13, PER14, PER15, PER16, PER17, PER18, PER19, PER1, PER20]; ubiquinol oxidase (H+-transporting) (EC 7.1.1.3) [Escherichia coli K-12 appB, appC, cyoB]; menaquinol oxidase (H+-transporting) (EC 7.1.1.5); quinol oxidase (electrogenic, proton-motive force generating) (EC 7.1.1.7) [Escherichia coli K-12 cydA, cydB, cydX; Bacillus subtilis subsp. subtilis str. 168 cydA, cydB]
   note: natural substrates
   ids: MetaCyc RXN-19778,RXN-21817,RXN-6883,RXN0-5266,RXN0-5268; BRENDA BR49581,BS424473,BS442059
2. sn-glycerol 3-phosphate + coenzyme Q1 = glycerone phosphate + reduced coenzyme Q1
   enzyme: glycerol-3-phosphate dehydrogenase (EC 1.1.5.3) [Homo sapiens GPD2; Mus musculus Gpd2; Saccharomyces cerevisiae S288C GUT2; Escherichia coli K-12 glpA, glpB, glpD; Arabidopsis thaliana SDP6; Bacillus subtilis subsp. subtilis str. 168 glpD]
   note: natural substrates
   ids: KEGG R08657; MetaCyc RXN0-5260; BRENDA BS189021,BS189022
Gene names in square brackets are Swiss-Prot proteins with that EC number.